Pathway figure: Negative regulator NLRC3: Its potential role and regulatory mechanism in immune response and immune-related diseases
Paper: Negative regulator NLRC3: Its potential role and regulatory mechanism in immune response and immune-related diseases. Deyi Sun, et al. Front Immunol. 2022;13:1012459. PMC9630602, F4
Automatic matches of the figure's words to Homo sapiens gene names (unchecked): TRAF6, IRF3, TBK1

Caption: Roles of NLRC3 on macrophage: Upon the infection of gram-negative bacteria, NLRC3 decreases the activation of the NF-κB signal pathway and the release of multiple inflammatory cytokines such as TNF-α and IL-6 by TRAF6-dependent manner. Upon the infection of the virus, NLRC3 prevents the activation of STING/TBK1 signal pathway and the following release of I-IFN through inhibiting STING and TBK1 from functioning normally. Upon the PAMPs stimulation, NLRC3 competitively binding ASC and pro-CASP1 with NLRP3 prevents the formation of inflammasome and pyroptosis.
